Relations of Homo sapiens ASCC1 in Comparative Toxicogenomics Database, through Pathway Commons
This database curates links between chemicals and genes. Its gene-to-gene pairs are inferred by rule, often only because both genes are linked to the same chemical, so the cited papers may not show a direct effect.

ASCC1 has its expression controlled by PPARA [PMID 16197558].
ASCC1 is affected by Clofop [PMID 16197558]; aflatoxin B1 [PMID 30157460]; aristolochic acid A [PMID 33212167]; cadmium atom [PMID 35301059]; crocidolite asbestos [PMID 29523930]; dicrotophos [PMID 28302478]; ivermectin [PMID 32959892]; sunitinib [PMID 31533062]; testosterone [PMID 33359661].